MNXR169693: reaction in the MetaNetX namespace

Reaction: reduced [NADPH--hemoprotein reductase] + (5Z,8Z,11Z,14Z)-eicosatetraenoate + O2 = oxidized [NADPH--hemoprotein reductase] + 14,15-epoxy-(5Z,8Z,11Z)-eicosatrienoate + H2O
Not balanced or not checked.

The same reaction in each source database:
- Rhea 51472: (5Z,8Z,11Z,14Z)-eicosatetraenoate + reduced [NADPH--hemoprotein reductase] + O2 = 14,15-epoxy-(5Z,8Z,11Z)-eicosatrienoate + oxidized [NADPH--hemoprotein reductase] + H2O + H(+)
